One subsystem of iACB23LX: Novel high-quality model of A. baumannii ATCC 17978 (BioModels MODEL2309120001), a genome-scale metabolic model of Acinetobacter baumannii ATCC 17978: 18 reactions and 28 genes.

1. Acetylornithine deacetylase, EC 3.5.1.14, 3.5.1.16
   N2-Acetyl-L-ornithine + H2O -> Acetate + Ornithine  (cytosol)
   Genes: YP_001085608.1

2. Ornithine carbamoyltransferase, EC 2.1.3.3
   Carbamoyl phosphate + Ornithine <-> L-Citrulline + H+ + Phosphate  (cytosol)
   Genes: YP_001085009.2

3. Argininosuccinate synthase, EC 6.3.4.5
   L-Aspartate + ATP + L-Citrulline -> AMP + N(omega)-(L-Arginino)succinate + H+ + Diphosphate  (cytosol)
   Genes: YP_001084102.1

4. Argininosuccinate lyase, EC 4.3.2.1
   N(omega)-(L-Arginino)succinate <-> L-Arginine + Fumarate  (cytosol)
   Genes: YP_001083336.1

5. Ornithine transacetylase, EC 2.3.1.35
   N2-Acetyl-L-ornithine + L-Glutamate <-> N-Acetyl-L-glutamate + Ornithine  (cytosol)
   Genes: YP_001083758.1

6. Acetylglutamate kinase, EC 2.7.2.8
   N-Acetyl-L-glutamate + ATP -> N-Acetyl-L-glutamyl 5-phosphate + ADP  (cytosol)
   Genes: YP_001083922.2

7. N-acetyl-g-glutamyl-phosphate reductase, EC 1.2.1.38
   N-Acetyl-L-glutamate 5-semialdehyde + NADP+ + Phosphate <-> N-Acetyl-L-glutamyl 5-phosphate + H+ + NADPH  (cytosol)
   Genes: YP_001084942.1

8. Urease, EC 3.5.1.5
   H2O + 2 H+ + Urea -> CO2 + 2 Ammonium  (cytosol)
   Genes: YP_001084051.1 or (YP_001084046.1 and YP_001084047.1 and YP_001084048.2) or (YP_001084045.1 and YP_001084049.2 and YP_001084050.1 and YP_001084051.1 and YP_001084052.1)

9. Urea carboxylase, EC 6.3.4.6
   ATP + Bicarbonate + Urea <-> ADP + Allophanate + H+ + Phosphate  (cytosol)
   Genes: YP_001084307.1

10. Allophanate hydrolase, EC 3.5.1.54
   Allophanate + H2O + 3 H+ -> 2 CO2 + 2 Ammonium  (cytosol)
   Genes: YP_001084299.1 or YP_001084307.1

11. N-acetylglutamate synthase, EC 2.3.1.1
   Acetyl-CoA + L-Glutamate -> N-Acetyl-L-glutamate + CoA + H+  (cytosol)
   Genes: YP_001083128.1 or YP_001083758.1

12. Acetylornithine transaminase, EC 2.6.1.11
   N2-Acetyl-L-ornithine + 2-Oxoglutarate <-> N-Acetyl-L-glutamate 5-semialdehyde + L-Glutamate  (cytosol)
   Genes: YP_001084965.1

13. L-alanine transaminase, EC 2.6.1.2
   2-Oxoglutarate + L-Alanine <-> L-Glutamate + Pyruvate  (cytosol)
   Genes: YP_001084498.1

14. Aspartate transaminase, EC 2.6.1.1
   2-Oxoglutarate + L-Aspartate <-> L-Glutamate + Oxaloacetate  (cytosol)
   Genes: YP_001084498.1 or YP_001085528.1 or YP_001086361.1

15. Glutamate dehydrogenase (NAD), EC 1.4.1.2, 1.4.1.3, 1.4.1.4
   L-Glutamate + H2O + NAD+ <-> 2-Oxoglutarate + 2 H+ + NADH + Ammonia  (cytosol)
   Genes: YP_001084060.1 or YP_001086133.1

16. Glutamate dehydrogenase (NADP), EC 1.4.1.13, 1.4.1.3, 1.4.1.4
   L-Glutamate + H2O + NADP+ <-> 2-Oxoglutarate + H+ + NADPH + Ammonium  (cytosol)
   Genes: YP_001084060.1 or YP_001086133.1

17. Glutamine synthetase, EC 6.3.1.2
   ATP + L-Glutamate + Ammonium -> ADP + L-Glutamine + H+ + Phosphate  (cytosol)
   Genes: YP_001085165.1 or YP_001085373.1

18. Glutaminase, EC 1.4.1.13, 1.4.7.1, 3.5.1.2, 3.5.1.38, 4.3.3.6, 6.3.4.2, 6.3.5.2, 6.3.5.4, 6.3.5.5
   L-Glutamine + H2O -> L-Glutamate + Ammonium  (cytosol)
   Genes: YP_001083996.2 or YP_001084496.1

Subsystem: Arginine biosynthesis